Tumor suppressor DEAR1 regulates mammary epithelial cell fate and predicts early onset and metastasis in triple negative breast cancer
Tumor suppressor DEAR1 regulates mammary epithelial cell fate and predicts early onset and metastasis in triple negative breast cancer. Uyen Q. Le, et al. Sci Rep. 2022;12:19504. PMC9663828, F6

Simplified graphical model of DEAR1 regulation of luminal differentiation via TGF-β dependent and indepdendent mechanisms of SNAI2 inhibition. Top: DEAR1 inhibits SNAI2 (red pathway) by direct binding and uibiquitination, as well as by blocking SNAI2 transcription by binding and ubiquitinating upstream activator SMAD3 that is activated by TGF-β (green pathway). Bottom: Shifts in luminal differentiation dynamics or state occupancies (as depicted by arrow sizes, where larger size indicates higher likelihood) of luminal progenitors (blue), toward incomplete basal-like (green) or mature luminal cells (pink), depending on the presence (black) or absence (gray) of DEAR1,SNAI2, and TGF-β. The figure was created using Adobe Illustrator 2020 (Version 24.2.3), https://www.adobe.com/products/illustrator.html.

Candidate Homo sapiens genes, from OCR of the figure and alias matching: SMAD2, SMAD3, SNAI2
Candidate Mus musculus genes, from OCR of the figure and alias matching: Smad2, Smad3, Snai2
